Curated chemical-gene interactions, Comparative Toxicogenomics Database
Organism: Rattus norvegicus

Interactions in context:
- the compound inhibits the reaction [Azoxymethane results in decreased expression of BAX protein] (PMID 31714664)
- the compound inhibits the reaction [Azoxymethane results in increased expression of BCL2 protein] (PMID 31714664)
- the compound inhibits the reaction [Azoxymethane results in decreased expression of CASP3 protein] (PMID 31714664)
- the compound inhibits the reaction [Azoxymethane results in increased expression of CCND1 protein] (PMID 31714664)
- the compound inhibits the reaction [Azoxymethane results in decreased phosphorylation of and results in increased activity of CTNNB1 protein] (PMID 31714664)
- the compound inhibits the reaction [Azoxymethane results in increased expression of MYC protein] (PMID 31714664)
- the compound inhibits the reaction [Azoxymethane results in increased expression of NOS2 mRNA] (PMID 31714664)
- the compound inhibits the reaction [Azoxymethane results in increased expression of PTGS2 mRNA] (PMID 31714664)

Effects on cell and tissue processes:
- the compound inhibits the reaction [[Azoxymethane affects lipid catabolic process] which results in increased abundance of Malondialdehyde], in Colon (PMID 31714664)

Compound: xanthohumol (MeSH C104536)
